# DVU2106 - Desulfovibrionales

Organism: Desulfovibrionales
Source: RegPrecise 3
Regulator type: Transcription factor
Regulation mode: activator
Genomes: Desulfovibrio desulfuricans G20 (6 genes); Desulfovibrio vulgaris Hildenborough (6 genes); Desulfohalobium retbaense DSM 5692 (2 genes); Desulfovibrio salexigens DSM 2638 (7 genes); Desulfovibrio magneticus RS-1 (7 genes)
Most common sites: GGGCGTATTATACGCCA, GGGCGCGTTTCACGCCC, GGGCGCATTTTGCGCCC, GGGCGTGTTTTGCGCCC, AGGCGCATTTTACGCCC, AGACAAATAATTCGCCC

Regulated gene orthologs, most conserved first:
- mrp (Mrp protein (mrp)): 4 of 5 genomes (Dde_3202, DVU2109, Desal_0620, DMR_11280)

Biological process: Nitrogen fixation
Regulator family: Fis
